PALB2 (partner and localizer of BRCA2)
Signalling relations curated in SPIKE. Organism: Homo sapiens.

Member of: BRCA1-PALB2-BRCA2 (complex)
Upstream: BRCA1 activates (+) PALB2 by physical interaction [Zhang 2009, PMID 19268590]
Upstream: ATM regulates (effect not stated) PALB2 by phosphorylation [Matsuoka 2007, PMID 17525332]
Downstream: PALB2 activates (+) BRCA2 by physical interaction [Rahman 2007, PMID 17200668]
Interacts with: BRCA2 (IP) [PMID 15115758, 17488615]